A mathematical model

Compartments: Tumor Microenvr (size 1)

Species
- CTLP: initial 25
- CTL: initial 0
- Tumor: initial 0
- HTLP: initial 15
- HTL: initial 0
- MPH: initial 0
- Angry: initial 0
- Debris: initial 0
- PCTLP: initial 0
- IL1: initial 0

Reactions
1. CTLP production: (nothing) => CTLP
   rate = Tumor_Microenvr * function_for_production(I1, INFLAM)
2. CTLP to CTL production: CTLP => CTL
   modifier: Tumor (raises the rate)
   rate = Tumor_Microenvr * function_for_utilization(A, CTLP, TUMOR)
3. HTLP to HTL production: HTLP => HTL
   rate = Tumor_Microenvr * function_for_utilization(A, HTLP, APC)
4. HTL elimination: HTL => (nothing)
   rate = Tumor_Microenvr * EL * HTL
5. MPH production: (nothing) => MPH
   rate = Tumor_Microenvr * function_for_production(I3, INFLAM)
6. MPH to Angry production: MPH => Angry
   rate = Tumor_Microenvr * function_for_utilization(A, MPH, Factor)
7. Angry elimination: Angry => (nothing)
   rate = Tumor_Microenvr * DM * Angry
8. tumor proliferation: (nothing) => Tumor
   rate = Tumor_Microenvr * function_for_tumor_proliferation(R, Tumor, KR)
9. Tumor Killing: Tumor => Debris
   modifiers: Angry (raises the rate), CTL (raises the rate)
   rate = Tumor_Microenvr * function_for_tumor_killing(Kill, Angry, CTL, Tumor, KMK)
10. Debris elimination: Debris => (nothing)
   rate = Tumor_Microenvr * ED * Debris
11. CTLP elimination: CTLP => (nothing)
   rate = Tumor_Microenvr * EL * CTLP
12. CTL elimination: CTL => (nothing)
   rate = Tumor_Microenvr * EL * CTL
13. HTLP production: (nothing) => HTLP
   rate = Tumor_Microenvr * function_for_production(I2, INFLAM)
14. HTLP elimination: HTLP => (nothing)
   rate = Tumor_Microenvr * EL * HTLP
15. CTL autoproduction: (nothing) => CTL
   rate = Tumor_Microenvr * function_for_CTL_HTL(R, CTL, Factor, KMF)
16. HTL autoproduction: (nothing) => HTL
   rate = Tumor_Microenvr * function_for_CTL_HTL(R, HTL, Factor, KMF)
17. CTLP to PCTLP production: CTLP => PCTLP
   modifier: Tumor (raises the rate)
   rate = Tumor_Microenvr * function_for_utilization(A, CTLP, TUMOR)
18. PCTLP to CTL production: PCTLP => CTLP
   rate = Tumor_Microenvr * function_for_utilization(A, PCTLP, Factor)
19. Debris production 1: (nothing) => Debris
   modifier: Tumor (raises the rate)
   rate = Tumor_Microenvr * function_for_Debris_formation(D, TUMOR)
20. IL1 production: (nothing) => IL1
   modifiers: MPH (raises the rate), Angry (raises the rate), HTL (raises the rate), Tumor (raises the rate)
   rate = Tumor_Microenvr * function_for_IL1_production(MPH, Angry, HTL, ED, Tumor, KMT)
21. MPH elimination: MPH => (nothing)
   rate = Tumor_Microenvr * EM * MPH
22. PCTLP elimination: PCTLP => (nothing)
   rate = Tumor_Microenvr * EL * PCTLP

Rules and equations
- APC = (MPH + Angry) * Debris / (ModelValue_1 + Debris)
- Factor = HTL * Tumor / (ModelValue_2 + Tumor)
- INFLAM = ModelValue_6 * Factor / (ModelValue_3 + Factor)
- Factor1 = HTL * IL1 / (KMI + IL1)
- TUMOR = Tumor

Functions
- function_for_Debris_formation(D, Tumor) = D * Tumor
- function_for_IL1_production(MPH, Angry, HTL, KMH, Tumor, KMT) = (MPH + Angry) * HTL / (KMH + HTL) * Tumor / (KMT + Tumor)
- function_for_production(I, M) = I + I * M
- function_for_CTL_HTL(R, CTL, Factor, KMF) = R * CTL * Factor / (KMF + Factor)
- function_for_tumor_proliferation(R, Tumor, KR) = R * Tumor / (1 + Tumor / KR)
- function_for_utilization(A, X, Y) = A * X * Y
- function_for_tumor_killing(Kill, Angry, CTL, Tumor, KNK) = Kill * (Angry + CTL) * Tumor / (KNK + Tumor)

Parameters
KMD = 1e+07; KMT = 1000; KMF = 50; H = 9; Model1 = 0; Model2 = 0; KMI = 500; I3 = 125000; I1 = 0.5; I2 = 0.3; A = 0.001 1/d; EL = 0.02
R = 1; DM = 1; Kill = 10; KMK = 100000; KR = 1e+09; ED = 2; D = 0.001; KMH = 50; EM = 0.05; ModelValue_6 (Initial for H) = 9; ModelValue_1 (Initial for KMD) = 1e+07; ModelValue_3 (Initial for KMF) = 50
ModelValue_2 (Initial for KMT) = 1000

Initial assignments
- ModelValue_6 = H
- ModelValue_1 = KMD
- ModelValue_3 = KMF
- ModelValue_2 = KMT

This is Boer1985 - Macrophage T cell interaction in anti-tumor response (BioModels MODEL1911130003).

Publication: PMID 3156189

In this paper we present a model of the macrophage T lymphocyte interactions that generate an anti-tumor immune response. The modseple cifies i) induction of cytotoxic T lymphocytes, ii) antigen presentation by macrophages, which leads to iii) activation of helper T cells, and iv) production of lymphoid factors, which induce a) cytotoxic macrophages, b) T lymphocyte proliferation, and c) an inflammation reaction. Tumor escape mechanisms (suppression, antigenic heterogeneity) have been deliberately omitted from the model.